SynGO synapse annotation of Acan
Organism: Mus musculus
Type: Gene Ontology causal activity model
Rationale: Aggrecan was found in primary hippocampal neuronal cultures between pre- and postsynaptic marker proteins for both excitatory and inhibitory synapses in single plane confocal micrographs. 21/6/2017 Pim - The images show ECM (aggrecan is used as marker protein) around synaptic elements. The authors hypothsize on a funcitonal relation; "The analysis of synapse formation with reference to perineuronal nets expression can provide important hints about how extracellular matrix helps to consolidate single cells in neuronal networks. In this work we have demonstrated that PNN-positive neurons host less VGlut1 terminals than PNN-negative ones, and thus form less completed excitatory synapses (Fig. 3A). This finding can be explained by the known capacity of PNNs to restrict synapse formation in mature neurons (Wang and Fawcett, 2012)." I agree to annotation to perisynaptic ECM based on this data.. Experimental description: "... hippocampal neuron were derived from the embryos of NMRI mice at 15.5 days post conception..." p.150

Annotated activities:
1. activity of Acan [cell-based assay, confocal microscopy, immunodetection assay: PMID 27615741]
   occurs in: perisynaptic extracellular matrix (part of glutamatergic synapse (part of hippocampal formation)) [PMID 27615741]
2. activity of Acan [cell-based assay, confocal microscopy, immunodetection assay: PMID 27615741]
   occurs in: perisynaptic extracellular matrix (part of GABA-ergic synapse (part of hippocampal formation)) [PMID 27615741]

Gene products: Acan